hph (ZFIN:ZDB-GENE-070117-2112)
GO-CAM causal activity model. Organism: Danio rerio.

Annotated activities:
- ZDB-GENE-070117-2112 acts causally upstream of or within ear morphogenesis [PMID 9007244]